Reaction: H2O + NADP+ + N5-(L-1-Carboxyethyl)-L-ornithine <-> Pyruvate + H+ + NADPH + L-Ornithine (SABIO-RK)
KEGG Reaction: R00666
MetaNetX Reaction: MNXR147022
Rhea Reaction: 18661 18662 18663 18664
MetaCyc Reaction: 1.5.1.24-RXN

Clostridium botulinum: N5-(carboxyethyl)ornithine synthase (EC 1.5.1.24), ceo (A5HZ59). Source: The gene CBO0515 from Clostridium botulinum strain Hall A encodes the rare enzyme N5-(carboxyethyl) ornithine synthase, EC 1.5.1.24 (PMID 19933367).
  Pyruvate + NADPH + H+ + L-Ornithine => H2O + NADP+ + N5-(L-1-Carboxyethyl)-L-ornithine; recombinant; pH 7.5, 22 °C; kcat 13.4 s^-1, Km(L-Ornithine) 0.0295 ± 0.0017 M, Km(NADPH) 2.95e-06 ± 3.1e-07 M, concentration(NADPH) 0.0001 M, concentration(L-Ornithine) 0.02 M, Km(Pyruvate) 0.00015 ± 1e-05 M, Vmax 0.0003733 ± 1.5e-05 mol s^-1 g^-1, concentration(Pyruvate) 0.002 M
Lactococcus lactis subsp. lactis: N5-(carboxyethyl)ornithine synthase (EC 1.5.1.24), ceo (P15244). Source: N5-(L-1-carboxyethyl)-L-ornithine:NADP+ oxidoreductase from Streptococcus lactis. Purification and partial characterization (PMID 2498334).
  Pyruvate + NADPH + L-Ornithine => N5-(L-1-Carboxyethyl)-L-ornithine + NADP+ + H2O; rate law Michaelis-Menten; pH 7, 22 °C; Km(L-Ornithine) 0.0033 M, concentration(Pyruvate) 0.002 M, Vmax 0.0001317 mol s^-1 g^-1, concentration(L-Ornithine) 0 to 0.01 M, concentration(NADPH) 0.0001 M
  Pyruvate + L-Ornithine + NADPH => N5-(L-1-Carboxyethyl)-L-ornithine + H2O + NADP+; rate law Michaelis-Menten; pH 7, 22 °C; concentration(NADPH) 0.0001 M, Vmax 0.0001317 mol s^-1 g^-1, Km(Pyruvate) 0.00015 M, concentration(Pyruvate) 0 to 0.002 M, concentration(L-Ornithine) 0.01 M
  NADPH + Pyruvate + L-Ornithine => H2O + NADP+ + N5-(L-1-Carboxyethyl)-L-ornithine; rate law Michaelis-Menten; pH 7, 22 °C; Vmax 0.0001317 mol s^-1 g^-1, concentration(NADPH) 0 to 0.0001 M, concentration(L-Ornithine) 0.01 M, Km(NADPH) 6.6e-06 M, concentration(Pyruvate) 0.002 M